Equation: an N-acyl-aromatic L-alpha-amino acid + H2O = an aromatic L-alpha-amino acid + a carboxylate
Left side:
- an N-acyl-aromatic L-alpha-amino acid [N-acyl-aromatic L-α-amino-acid anion]: CHEBI:138093; formula C3H2NO3R2, charge -1; SMILES *C(=O)N[C@@H](*)C(=O)[O-]
- H2O [water]: CHEBI:15377; formula H2O, charge 0; SMILES O
Right side:
- an aromatic L-alpha-amino acid [aromatic L-α-amino acid zwitterion]: CHEBI:84824; formula C2H4NO2R, charge 0; SMILES *[C@H]([NH3+])C(=O)[O-]
- a carboxylate [carboxylic acid anion]: CHEBI:29067; formula CO2R, charge -1; SMILES [1*]C(=O)[O-]
Reaction SMILES (left to right): *C(=O)N[C@@H](*)C(=O)[O-].[H]O[H]>>*[C@H]([NH3+])C(=O)[O-].[1*]C(=O)[O-]
Status: approved, chemically balanced.
Specific form of: an N-acyl-L-amino acid + H2O = an L-alpha-amino acid + a carboxylate (RHEA:15565)
General form of 4 reaction(s):
- N-acetyl-L-phenylalanine + H2O = L-phenylalanine + acetate (RHEA:54188)
- N(alpha)-acetyl-L-histidine + H2O = L-histidine + acetate (RHEA:86759)
- N-acetyl-L-tyrosine + H2O = L-tyrosine + acetate (RHEA:86763)
- N-acetyl-L-tryptophan + H2O = L-tryptophan + acetate (RHEA:86767)

Enzymes curated in Swiss-Prot (14 proteins, 8 organisms):
- Homo sapiens (Human): PM20D1 (Q6GTS8; physiological direction left-to-right and right-to-left; experimental; PMID:27374330); ACY3 (Q96HD9; by similarity)
- Mus musculus (Mouse): Pm20d1 (Q8C165; physiological direction left-to-right and right-to-left; experimental; PMID:27374330, PMID:29533650, PMID:29967167, PMID:32271712, PMID:32402239); Acy3 (Q91XE4; experimental; PMID:14656720, PMID:17012540)
- Bos taurus (Bovine): PM20D1 (Q2T9M7; physiological direction left-to-right and right-to-left; by similarity)
- Danio rerio (Zebrafish) (Brachydanio rerio): pm20d1.2 (Q08BB2; physiological direction left-to-right and right-to-left; by similarity); pm20d1.1 (Q32LT9; physiological direction left-to-right and right-to-left; by similarity); acy3.1 (Q6DHI0); acy3.2 (Q6DHQ3)
- Gallus gallus (Chicken): PM20D1 (Q5ZL18; physiological direction left-to-right and right-to-left; by similarity)
- Rattus norvegicus (Rat): Acy3 (Q5M876; by similarity)
- Xenopus laevis (African clawed frog): acy3 (A0JMS7)
- Xenopus tropicalis (Western clawed frog) (Silurana tropicalis): pm20d1 (Q08BT9; physiological direction left-to-right and right-to-left; by similarity); acy3 (Q5BJ91)

Literature: PMID:19362172, PMID:17012540, PMID:20921362, PMID:14656720, PMID:22819785

Enzyme classification: EC 3.5.1.114, N-acyl-aromatic-L-amino acid amidohydrolase
Gene Ontology function: GO:0004046 aminoacylase activity
Cross-references: MetaCyc RXN-13683; KEGG R10621
Rhea entry RHEA:54184.
